2,3,5,4'-tetrahydroxystilbene-2-O-beta-D-glucopyranoside
Rattus norvegicus, Comparative Toxicogenomics Database, MeSH C000590846

Interactions in context:
- 2,3,5,4'-tetrahydroxystilbene-2-O-beta-D-glucopyranoside affects the reaction [[Emodin affects the activity of ABCB11 protein] which affects the export of Taurocholic Acid] (PMID 35753641)
- [2,3,5,4'-tetrahydroxystilbene-2-O-beta-D-glucopyranoside co-treated with Emodin] results in increased expression of ABCB11 protein (PMID 35753641)
- [2,3,5,4'-tetrahydroxystilbene-2-O-beta-D-glucopyranoside co-treated with Emodin] results in decreased expression of ABCC2 protein (PMID 35753641)
- [2,3,5,4'-tetrahydroxystilbene-2-O-beta-D-glucopyranoside co-treated with Emodin] results in increased expression of ABCC2 protein (PMID 35753641)
- [2,3,5,4'-tetrahydroxystilbene-2-O-beta-D-glucopyranoside co-treated with Emodin] results in decreased expression of ABCC3 protein (PMID 35753641)
- [2,3,5,4'-tetrahydroxystilbene-2-O-beta-D-glucopyranoside co-treated with Emodin] results in increased expression of ABCC3 protein (PMID 35753641)
- [2,3,5,4'-tetrahydroxystilbene-2-O-beta-D-glucopyranoside co-treated with Emodin] results in increased expression of ABCC4 protein (PMID 35753641)
- 2,3,5,4'-tetrahydroxystilbene-2-O-beta-D-glucopyranoside promotes the reaction [Emodin results in increased expression of BAX protein] (PMID 35753641)
- [2,3,5,4'-tetrahydroxystilbene-2-O-beta-D-glucopyranoside co-treated with Emodin] results in decreased expression of BCL2 protein (PMID 35753641)
- [2,3,5,4'-tetrahydroxystilbene-2-O-beta-D-glucopyranoside co-treated with Emodin] results in increased cleavage of CASP3 protein (PMID 35753641)
- [2,3,5,4'-tetrahydroxystilbene-2-O-beta-D-glucopyranoside co-treated with Emodin] results in increased cleavage of CASP9 protein (PMID 35753641)
- [2,3,5,4'-tetrahydroxystilbene-2-O-beta-D-glucopyranoside co-treated with Emodin] results in increased expression of CYP27A1 protein (PMID 35753641)
- [2,3,5,4'-tetrahydroxystilbene-2-O-beta-D-glucopyranoside co-treated with Emodin] results in increased expression of CYP7A1 protein (PMID 35753641)

Effects on cell and tissue processes:
- [2,3,5,4'-tetrahydroxystilbene-2-O-beta-D-glucopyranoside co-treated with Emodin] results in increased apoptotic process, in Hepatocytes (PMID 35753641)
- 2,3,5,4'-tetrahydroxystilbene-2-O-beta-D-glucopyranoside promotes the reaction [Emodin results in increased apoptotic process], in Hepatocytes, Cells, Cultured (PMID 35753641)
- [2,3,5,4'-tetrahydroxystilbene-2-O-beta-D-glucopyranoside co-treated with Emodin] affects bile acid metabolic process, in Liver (PMID 35753641)
- [[2,3,5,4'-tetrahydroxystilbene-2-O-beta-D-glucopyranoside co-treated with Emodin] affects bile acid metabolic process] which results in increased abundance of Bile Acids and Salts, in Liver (PMID 35753641)
- [[2,3,5,4'-tetrahydroxystilbene-2-O-beta-D-glucopyranoside co-treated with Emodin] affects bile acid metabolic process] which results in increased abundance of Chenodeoxycholic Acid, in Liver (PMID 35753641)
- [[2,3,5,4'-tetrahydroxystilbene-2-O-beta-D-glucopyranoside co-treated with Emodin] affects bile acid metabolic process] which results in increased abundance of Deoxycholic Acid, in Liver (PMID 35753641)
- [[2,3,5,4'-tetrahydroxystilbene-2-O-beta-D-glucopyranoside co-treated with Emodin] affects bile acid metabolic process] which results in increased abundance of Lithocholic Acid, in Liver (PMID 35753641)
- 2,3,5,4'-tetrahydroxystilbene-2-O-beta-D-glucopyranoside affects the reaction [Emodin affects bile acid secretion], in Hepatocytes, Cells, Cultured (PMID 35753641)
- [2,3,5,4'-tetrahydroxystilbene-2-O-beta-D-glucopyranoside co-treated with Emodin] results in increased leukocyte migration involved in inflammatory response, in Liver (PMID 35753641)
